formylTHF biosynthesis I

Organism: Mus musculus
Source: MouseCyc (gene list; steps from MetaCyc)

Reaction steps:
1. a 5,10-methylenetetrahydrofolate + NADH + H+ <=> a 5-methyltetrahydrofolate + NAD+ (EC 1.5.1.54; RXN-22438)
   follows step 6
2. L-homocysteine + a 5-methyltetrahydrofolate => L-methionine + a tetrahydrofolate (EC 2.1.1.13; HOMOCYSMETB12-RXN)
3. glycine + a 5,10-methylenetetrahydrofolate + H2O <=> L-serine + a tetrahydrofolate (EC 2.1.2.1; GLYOHMETRANS-RXN)
   follows step 6
4. a 5,10-methylenetetrahydrofolate + dUMP => dTMP + a 7,8-dihydrofolate (EC 2.1.1.45; THYMIDYLATESYN-RXN)
   follows step 6
5. a 7,8-dihydrofolate + NADPH + H+ => a tetrahydrofolate + NADP+ (EC 1.5.1.3; DIHYDROFOLATEREDUCT-RXN)
6. glycine + a tetrahydrofolate + NAD+ => a 5,10-methylenetetrahydrofolate + ammonium + CO2 + NADH (EC 1.4.1.27; GCVMULTI-RXN)
   follows step 3, 2
7. a 5,10-methylenetetrahydrofolate + NADP+ <=> a 5,10-methenyltetrahydrofolate + NADPH (EC 1.5.1.5; METHYLENETHFDEHYDROG-NADP-RXN)
8. a (6S)-5-formyltetrahydrofolate + ATP => a 5,10-methenyltetrahydrofolate + ADP + phosphate (EC 6.3.3.2; 5-FORMYL-THF-CYCLO-LIGASE-RXN)
9. a 5,10-methenyltetrahydrofolate + H2O <=> an N10-formyltetrahydrofolate + H+ (EC 3.5.4.9; METHENYLTHFCYCLOHYDRO-RXN)
   follows step 7

Genes (11): Dhfr, Shmt2, Shmt1, Mthfd2, Mthfd1, Mthfd1l, Mthfd2l, Gldc, Mthfr, Mtr, Tyms

Identifier: 1CMET2-PWY
Synonyms: N10-formyl-THF biosynthesis; N10-formyl-tetrahydrofolate biosynthesis
Pathway class: Folate Transformations
Expected taxonomic range: Fungi; Metazoa; Bacteria
References: PMID 17645794, 7868604

Summary (from the reference record of this pathway):
General Background

Folates are tripartite molecules comprising pterin, p-aminobenzoate (pABA), and glutamate moieties. In natural folates the pterin ring exists in the dihydro or tetrahydro state. Folate usually has a gamma-linked polyglutamyl tail of up to eight residues attached to the first glutamate. The one-carbon units (methyl or formyl) are either attached to the N-5 of the pterin moiety, to the N-10 of the pABA moiety or bridged in between these two (e.g., 5,10-methenyl or methylene-THF). 10-formyl-tetrahydrofolates are involved in tetrahydrofolate, purine and formate synthesis [PMID 7868604, 17645794].

About This Pathway

The formation of the formyl and methyl derivatives of tetrahydrofolate (vitamin B9) directly involved in or representing sidesteps of the biosynthesis of this vital cofactor is displayed in this pathway. Conversion of 10-formyl-tetrahydrofolate to tetrahydrofolate occurs either directly through hydrolysis or via 5-methyl-tetrahydrofolate in several steps [PMID 7868604, 17645794].
